Pathway figure: Role of gut in inducing adipose tissue inflammation
Paper: Potential of Nutraceutical Supplementation in the Modulation of White and Brown Fat Tissues in Obesity-Associated Disorders: Role of Inflammatory Signalling. Federica Scarano, et al. Int J Mol Sci. 2021 Apr;22(7):3351. PMC8037903, F1
Automatic matches of the figure's words to Homo sapiens gene names (unchecked): LBP, TLR4, CD14

Caption: Role of gut in inducing adipose tissue inflammation. Inflammation alters the gut barrier function through a reduction in the thickness of the intestinal mucus layer and a subsequent increase in gut permeability []. Lipopolysaccharide (LPS), trigger inflammation in adipocytes and, along with macrophage colony-stimulating factor (M-CSF), infiltrated from the intestine, promotes ATM recruitment within the mesenteric fat depot []. Once in the circulation, LPS could reach adipose tissue and acts as a Toll-like receptor agonist (TLR)-4, increasing the expression of proinflammatory markers []. TLR4 binds to LPS through the formation of a complex with LPS-binding proteins (LBP), MD-2 (myeloid differentiation factor 2) and CD14 (cluster of differentiation 14). This complex activates the myeloid differentiation primary-response protein 88 (MyD88)-dependent pathway leading to Nuclear factor- κB (NF-κB) activation and to transcription of proinflammatory genes both in adipocytes and ATM [,].
